Pathway: molybdopterin biosynthesis
Organism: Enterobacter sp. (strain 638)

Class: Cofactor biosynthesis

Member: Cyclic pyranopterin monophosphate synthase, gene moaC (Ent638_1275), UniProt A4W8C6, EC 4.6.1.17
  (8S)-3',8-cyclo-7,8-dihydroguanosine 5'-triphosphate = cyclic pyranopterin phosphate + diphosphate [RHEA:49580]
  Evidence for the pathway: by sequence model
